Organism: Mus musculus

Ligands in cell-cell communication lists:
Lman1 (Protein ERGIC-53): listed by CellTalkDB, LIANA mouse consensus; PMID 23852824

Receptor: Mcfd2
Protein name: Multiple coagulation factor deficiency protein 2 homolog